Caption: Carotenoid biosynthetic pathway (adapted from Luet al.2008). The isopentenyl diphosphate (IPP) is synthesized via the 2-C-methyl-D-erythritol 4-phosphate (MEP) pathway. IPP and DMAPP form the central intermediate geranylgeranyl diphosphate (GGDP) for carotenoid biosynthetic pathway. Phytoene synthase (PSY) acts at the condensation of two molecules of GGDP to form the phytoene, the first step of the carotenoid pathway. Names of compounds are highlighted in black and of enzymes in red. Abbreviations: G3P, glyceraldheyde-3-phosphate; DXP, 1-deoxy-D-xylulose 5-phosphate; HMBPP, 1-hydroxy-2-methyl-2-butenyl 4-diphosphate; ABA, abscisic acid; DXR, 1-deoxy-D-xylulose 5-phosphate reductoisomerase; DXS, 1-deoxy-D-xylulose 5-phosphate; IPI, isopentenyl diphosphate isomerase; GGPS, geranylgeranyl diphosphate synthase; PDS, phytoene desaturase; Z-ISO, ζ-carotene isomerase; ZDS, ζ-carotene desaturase; CRTISO, carotene isomerase; LCYB, β-cyclase; LCYE, ϵ-cyclase; ZEP, zeaxanthin epoxidase; VDE, violaxanthin de-epoxidase; NSY, neoxanthin synthase; NCED, 9-cis-epoxycarotenoid dioxygenase.
Paper: Deciphering the genomic structure, function and evolution of carotenogenesis related phytoene synthases in grasses. Bianca Dibari, et al. BMC Genomics. 2012;13:221-221. PMC3413518, F1
Pathway figure: Carotenoid biosynthetic pathway (adapted from Luet al.2008)
